Organism: Homo sapiens
Source: OmniPath curated transcription factor targets

Targets, with the resources that list them (35):
- ABL1 (ABL proto-oncogene 1, non-receptor tyrosine kinase): ENCODE-proximal
- AIF1L (allograft inflammatory factor 1 like): ENCODE-proximal
- ANKRD30BL (ankyrin repeat domain 30B like): ENCODE-proximal
- BCR (BCR activator of RhoGEF and GTPase): ENCODE-proximal
- CCDC116 (coiled-coil domain containing 116): ENCODE-proximal
- COMT (catechol-O-methyltransferase): ENCODE-proximal
- CRKL (CRK like proto-oncogene, adaptor protein): ENCODE-proximal
- DGCR8 (DGCR8 microprocessor complex subunit): ENCODE-proximal
- FAM78A (family with sequence similarity 78 member A): ENCODE-proximal
- FANK1 (fibronectin type III and ankyrin repeat domains 1): ENCODE-proximal
- FIBCD1 (fibrinogen C domain containing 1): ENCODE-proximal
- IGLL5 (immunoglobulin lambda like polypeptide 5): ENCODE-proximal
- LAMC3 (laminin subunit gamma 3): ENCODE-proximal
- MAPK1 (mitogen-activated protein kinase 1): ENCODE-proximal
- MED15 (mediator complex subunit 15): ENCODE-proximal
- NBPF1 (NBPF member 1): ENCODE-proximal
- NUP214 (nucleoporin 214): ENCODE-proximal
- PDE4DIP (phosphodiesterase 4D interacting protein): ENCODE-proximal
- PI4KA (phosphatidylinositol 4-kinase alpha): ENCODE-proximal
- PPIL2 (peptidylprolyl isomerase like 2): ENCODE-proximal
- PRAME (PRAME nuclear receptor transcriptional regulator): ENCODE-proximal
- RAB36 (RAB36, member RAS oncogene family): ENCODE-proximal
- RSPH14 (radial spoke head 14 homolog): ENCODE-proximal
- SDF2L1 (stromal cell derived factor 2 like 1): ENCODE-proximal
- SERPIND1 (serpin family D member 1): ENCODE-proximal
- SNAP29 (synaptosome associated protein 29): ENCODE-proximal
- TOP3B (DNA topoisomerase III beta): ENCODE-proximal
- TRIM48 (tripartite motif containing 48): ENCODE-proximal
- TXNRD2 (thioredoxin reductase 2): ENCODE-proximal
- YDJC (YdjC chitooligosaccharide deacetylase homolog): ENCODE-proximal
- YPEL1 (yippee like 1): ENCODE-proximal
- ZNF280A (zinc finger protein 280A): ENCODE-proximal
- ZNF280B (zinc finger protein 280B): ENCODE-proximal
- ZNF595 (zinc finger protein 595): ENCODE-proximal
- ZNF718 (zinc finger protein 718): ENCODE-proximal

Transcription factor: BRF2 (BRF2 general transcription factor IIIB subunit)
